Left side:
- 1-acyl-sn-glycero-3-phospho-(1'-sn-glycerol) [1-acyl-sn-glycero-3-phospho-(1'-sn-glycerol)(1−)] (outside): CHEBI:64840; formula C7H13O9PR, charge -1; SMILES *C(=O)OC[C@@H](O)COP(=O)([O-])OC[C@@H](O)CO
- H(+) [hydron] (outside): CHEBI:15378; formula H, charge 1; SMILES [H+]
Right side:
- 1-acyl-sn-glycero-3-phospho-(1'-sn-glycerol) [1-acyl-sn-glycero-3-phospho-(1'-sn-glycerol)(1−)] (inside): CHEBI:64840; formula C7H13O9PR, charge -1; SMILES *C(=O)OC[C@@H](O)COP(=O)([O-])OC[C@@H](O)CO
- H(+) [hydron] (inside): CHEBI:15378; formula H, charge 1; SMILES [H+]
Reaction SMILES (left to right): *C(=O)OC[C@@H](O)COP(=O)([O-])OC[C@@H](O)CO.[H+]>>*C(=O)OC[C@@H](O)COP(=O)([O-])OC[C@@H](O)CO.[H+]
Status: approved, transport across a membrane, chemically balanced.

Enzymes curated in Swiss-Prot (4 proteins, 4 organisms):
- Homo sapiens (Human): SPNS1, Protein spinster homolog 1 (Q9H2V7; experimental; PMID:36161949)
- Bos taurus (Bovine): SPNS1, Protein spinster homolog 1 (Q08DX7; by similarity)
- Mus musculus (Mouse): Spns1, Protein spinster homolog 1 (Q8R0G7; by similarity)
- Rattus norvegicus (Rat): Spns1, Protein spinster homolog 1 (Q2YDU8; by similarity)

Literature: PMID:36161949

These participants make up RHEA:74443: 1-acyl-sn-glycero-3-phospho-(1'-sn-glycerol)(out) + H(+)(out) = 1-acyl-sn-glycero-3-phospho-(1'-sn-glycerol)(in) + H(+)(in)
General form of 1 reaction(s):
- 1-(9Z-octadecenoyl)-sn-glycero-3-phospho-(1'-sn-glycerol)(out) + H(+)(out) = 1-(9Z-octadecenoyl)-sn-glycero-3-phospho-(1'-sn-glycerol)(in) + H(+)(in) (RHEA:74419)
